PKp3, plastidial pyruvate kinase 3 (Arabidopsis thaliana)

Lipid-related gene in the LIPID MAPS Proteome Database (LMP010923). Gene ID 840138. UniProt Q93Z53.

Synonyms: F5D14.22; F5D14_22; F5F19.10; F5F19_10; PKp3; plastidial pyruvate kinase 3
EC Number: 2.7.1.40
Summary: encodes a chloroplast pyruvate kinase beta subunit. The enzyme is less active than the other chloroplast pyruvate kinase beta subunit encoded by AT5G52920. Involved in seed oil biosynthesis. Can partially complement the AT5G52920 mutant.
Biophysicochemical Properties: pH dependence: Optimum pH is 7.8-8.0. {ECO:0000269 PubMed:17557808};
Catalytic Activity: ATP + pyruvate = ADP + phosphoenolpyruvate.
Cofactor: Name=K(+); Xref=ChEBI:CHEBI:29103; Evidence={ECO:0000269 PubMed:17557808};
Cofactor: Name=Mg(2+); Xref=ChEBI:CHEBI:18420; Evidence={ECO:0000269 PubMed:17557808};
Function: Required for plastidial pyruvate kinase activity. {ECO:0000250}.
Pathway: Carbohydrate degradation; glycolysis; pyruvate from D- glyceraldehyde 3-phosphate: step 5/5.
Similarity: Belongs to the pyruvate kinase family. {ECO:0000305}.
Subcellular Location: Plastid, chloroplast stroma {ECO:0000269 PubMed:17557808, ECO:0000269 PubMed:18431481}.
Subunit: Oligomer of alpha and beta subunits. {ECO:0000269 PubMed:17557808}.
Tissue Specificity: Expressed at low levels in roots, leaves, inflorescences, siliques, pollen, seeds and flowers. {ECO:0000269 PubMed:17557808, ECO:0000269 PubMed:17892448}.
KEGG pathways: Biosynthesis of amino acids; Carbon metabolism; Glycolysis / Gluconeogenesis
GO function: ATP binding (IEA); magnesium ion binding (IDA); potassium ion binding (IDA); pyruvate kinase activity (IDA)
GO process: fatty acid biosynthetic process (IGI); glycolytic process (IEA); seed maturation (ISS)
GO component: chloroplast (IDA); chloroplast stroma (IDA)
Domains: Pyruvate kinase; Pyruvate kinase, C-terminal; Pyruvate kinase, active site; Pyruvate kinase, alpha/beta; Pyruvate kinase, barrel; Pyruvate kinase, beta-barrel insert domain; Pyruvate kinase-like, insert domain; Pyruvate/Phosphoenolpyruvate kinase-like domain